Automatic matches of the figure's words to Homo sapiens gene names (unchecked): PIK3CA, MAPK12, PIK3CG, PIK3R4, MAPK13, CD40, MAPK11, MAPK14, PIK3R3, PIK3CD, PIK3R6, PIK3CB, NFKB1, PIK3R5

Caption: Toward a model of B cell activation through CD40-regulated gene expression. Partially overlapping dependence of CD40-regulated gene subsets (represented by numbers of pathway-dependent genes in the Venn diagram) on three major pathways. Small arrows indicate the major contributions of different pathways to gene up- and/or down-regulation. The overall gene regulation response to CD40 stimulation consists of a number of partially overlapping gene expression subsets, each depending on a particular pathway. The partially overlapping nature of these subsets suggests a balance between independent control (i.e., distinct gene subsets being regulated by different pathways) and collective control (i.e., a subset of genes whose regulation depends on all pathways tested). Thus, all pathways contribute to the regulation of a single group of genes (the collective control cluster), whereas each pathway also regulates a distinct subset of genes in its independent control cluster.
Paper: Cooperation of multiple signaling pathways in CD40-regulated gene expression in B lymphocytes. Hajir Dadgostar, et al. Proc Natl Acad Sci U S A. 2002 Feb 5;99(3):1497-1502. PMC122219, F4
Pathway figure: Toward a model of B cell activation through CD40-regulated gene expression
